Reaction: 3 Oxophenylheptanoyl CoA + CoA = Phenyl Pentanoyl CoA Phe C50CoA + acetyl-CoA
Not balanced or not checked.
Compounds:
- 3 Oxophenylheptanoyl CoA (MNXM1091905; biggM:3ophpcoa)
- CoA (MNXM727276; chebi:57287), C21H32N7O16P3S, charge -4, SMILES CC(C)(COP(=O)([O-])OP(=O)([O-])OC[C@H]1O[C@@H](N2C=NC3=C2N=CN=C3N)[C@H](O)[C@@H]1OP(=O)([O-])[O-])[C@@H](O)C(=O)NCCC(=O)NCCS
- Phenyl Pentanoyl CoA Phe C50CoA (MNXM1094026; biggM:pptcoa)
- acetyl-CoA (MNXM1104266; chebi:57288), C23H34N7O17P3S, charge -4, SMILES CC(=O)SCCNC(=O)CCNC(=O)[C@H](O)C(C)(C)COP(=O)([O-])OP(=O)([O-])OC[C@H]1O[C@@H](N2C=NC3=C2N=CN=C3N)[C@H](O)[C@@H]1OP(=O)([O-])[O-]

The same reaction in each source database:
- BiGG: Acetyl-CoA + Phenyl Pentanoyl CoA Phe C50CoA = Coenzyme A + 3 Oxophenylheptanoyl CoA

Names: Acetyl CoA C acyltransferase 3 oxophenylheptanoyl CoA

Source identifiers: BiGG KAT15
MetaNetX MNXR159038
